Multi‐omics comprehensive analysis of steroid biosynthesis in Panax notoginseng during response to Fusarium solani infection
Integrated Analysis of GC–MS‐Based Metabolomics and Proteomics Reveals the Importance of Volatile Metabolite Stigmasterol in the Defence Response of Panax notoginseng Against Root Rot. Xiao‐min Li, et al. Mol Plant Pathol. 2025 Sep;26(9). PMC12405599, F3

Multi‐omics comprehensive analysis of steroid biosynthesis in Panax notoginseng during response to Fusarium solani infection. dpi, days post‐inoculation. The black line represents the direct pathway of steroid biosynthesis, while dashed lines indicate indirect pathways. The full names of the catalytic enzymes can be found in Table S1

Possible Homo sapiens genes, matched automatically to the figure's text: EBP
